D-alanine biosynthesis in Neisseria meningitidis serogroup C / serotype 2a (strain ATCC 700532 / DSM 15464 / FAM18)

Class: Amino-acid biosynthesis

Sub-pathway: D-alanine from L-alanine
Step 1 of 1: Alanine racemase, gene alr (NMC1567), UniProt A1KV59, EC 5.1.1.1
  L-alanine = D-alanine [RHEA:20249]
  Cofactors: pyridoxal 5'-phosphate
  Evidence for the pathway: by sequence model
